Organism: Escherichia coli K-12 MG1655
Source: RegulonDB 14.5
Location: 2878569-2884138, reverse strand
Promoter sequences: the transcription start is the capital letter

Genes in order:
1. casA (b2760): type I-E CRISPR system Cascade subunit CasA
2. casB (b2759): type I-E CRISPR system Cascade subunit CasB
3. casC (b2758): type I-E CRISPR system Cascade subunit CasC
4. casD (b2757): type I-E CRISPR system Cascade subunit CasD
5. casE (b2756): pre-CRISPR RNA endonuclease
6. cas1 (b2755): multifunctional nuclease Cas1
7. cas2 (b2754): CRISPR-associated endoribonuclease Cas2

Transcription units:
- casA, casB, casC, casD, casE, cas1, cas2, from promoter casAp (sigma70), start -181 from casA, sequence tttctttaataataaaacgaataacttgcagatttgaaatgcatgcattattgtctttaaAcaattcaacacatcttaata; activated by LeuO, SlyA, StpA; repressed by H-NS, CRP-cyclic-AMP. Strong evidence, PMID 20132443, 32353388, 24720807, 20659289, 20126629.
- cas2, from promoter ygbFp (sigma32), start -62 from cas2, sequence gcttatagaggacgtgcttgccgctggagaaatacaaccgccggccccacctgaagatgcAcagcctgttgccattccgct. Weak evidence, PMID 16818608.
- casD, casE, cas1, cas2, from promoter casDp (sigma32). Weak evidence, PMID 16892065.

Operon: casDE-ygbTF
